SNARE complex (RINT1, ZW10, p31, Stx18)
Mammalia, CORUM

SNARE (N-ethylmaleimide-sensitive factor attachment protein receptor) complexes are responsible for membrane fusion in the secretory pathway. ZW10 is known to participate directly in turning off the spindle checkpoint. The present results display an unexpected role in membrane trafficking between ER and Golgi during interphase.

Functions: mitotic cell cycle; regulation of cell cycle; ER to Golgi vesicle-mediated transport; vesicle fusion; synaptic vesicle transport; synaptic vesicle exocytosis; endoplasmic reticulum
Purification: far western blotting
Reference: PMID 15029241

Subunits (4):
- ZW10: Centromere/kinetochore protein zw10 homolog
- RINT1: RAD50-interacting protein 1
- Stx18: Syntaxin-18
- PSMD8: 26S proteasome non-ATPase regulatory subunit 8
